D-arabinose degradation V (MetaCyc pathway; reactions matched in BKMS-react)

1. D-arabinitol + NAD+ = D-ribulose + NADH + H+
   enzyme: L-xylulose reductase (EC 1.1.1.10) [Homo sapiens DCXR; Mus musculus Dcxr]; D-arabinitol 4-dehydrogenase (EC 1.1.1.11); L-iditol 2-dehydrogenase (EC 1.1.1.14) [Homo sapiens SORD; Mus musculus Sord; Bacillus subtilis subsp. subtilis str. 168 gutB]; D-arabinitol 2-dehydrogenase (EC 1.1.1.250)
   note: natural substrates
   ids: KEGG R07134; MetaCyc 1.1.1.250-RXN; SABIO-RK 9053; BRENDA BR919
2. D-arabinose + NADPH = arabitol + NADP+
   enzyme: no enzyme assigned; mannitol 2-dehydrogenase (NADP+) (EC 1.1.1.138); glucuronate reductase (EC 1.1.1.19) [Homo sapiens AKR1A1; Mus musculus Akr1a1]; aldose reductase (EC 1.1.1.21) [Homo sapiens AKR1B1; Mus musculus Akr1b7, Akr1b8, Akr1b1; Saccharomyces cerevisiae S288C GRE3]; D-xylose reductase (NADH) (EC 1.1.1.430) [Saccharomyces cerevisiae S288C GRE3]
   note: natural substrates
   ids: MetaCyc RXN-22816; SABIO-RK 14994; BRENDA BS187773,BS372420
3. ATP + D-ribulose = ADP + D-ribulose 5-phosphate
   enzyme: ribulokinase (EC 2.7.1.16) [Escherichia coli K-12 araB; Bacillus subtilis subsp. subtilis str. 168 araB]; D-ribulokinase (EC 2.7.1.47) [Homo sapiens FGGY; Mus musculus Fggy; Saccharomyces cerevisiae S288C YDR109C; Arabidopsis thaliana XK1]
   note: natural substrates
   ids: KEGG R01526; MetaCyc D-RIBULOKIN-RXN; BRENDA BR47781
Gene names in square brackets are Swiss-Prot proteins with that EC number.